# amyloid beta A4 precursor protein-binding family A member 2
KEGG ortholog K20055
Symbol: APBA2, X11L

Functional classification:
* KEGG Orthology (KO) > Brite Hierarchies > Protein families: genetic information processing > Membrane trafficking
* Membrane trafficking > Endocytosis > Clathrin-mediated endocytosis > LDLR adaptor proteins

Genes in model organisms:
* Homo sapiens (human): APBA2
* Mus musculus (house mouse): Apba2
* Rattus norvegicus (rat): Apba2
* Danio rerio (zebrafish): apba2a, apba2b

Cross-references:
* GO: 0001540

References:
* Okamoto M and Sudhof TC. Mints, Munc18-interacting proteins in synaptic vesicle exocytosis. J Biol Chem 272:31459-64 (1997) PMID:9395480
* Lee DS et al. Regulation of X11L-dependent amyloid precursor protein metabolism by XB51, a novel X11L-binding protein. J Biol Chem 275:23134-8 (2000) doi:10.1074/jbc.C000302200
